Uncovering the Anticancer Potential of Polydatin: A Mechanistic Insight
Uncovering the Anticancer Potential of Polydatin: A Mechanistic Insight. Muhammad Ajmal Shah, et al. Molecules. 2022 Nov;27(21):7175. PMC9656535, F7

Schematic overview of polydatin activity on the PI3K/AKT/mTOR signaling pathway with different strategies for inhibition. PD induces apoptosis in cancer cells through the PI3K/Akt/mTOR signaling pathway and protects against inflammatory damage, as well as inhibiting cell proliferation, survival and protein synthesis through protein phosphorylation.
